EC 2.7.7.7, DNA-directed DNA polymerase (SABIO-RK enzyme)
Other names: deoxynucleoside-triphosphate:DNA deoxynucleotidyltransferase (DNA-directed); DNA polymerase I; DNA polymerase II; DNA polymerase III; DNA polymerase alpha; DNA polymerase beta; DNA polymerase gamma; DNA nucleotidyltransferase (DNA-directed); DNA nucleotidyltransferase (DNA-directed); deoxyribonucleate nucleotidyltransferase; deoxynucleate polymerase; deoxyribonucleic acid duplicase; deoxyribonucleic acid polymerase; deoxyribonucleic duplicase; deoxyribonucleic polymerase; deoxyribonucleic polymerase I; DNA duplicase; DNA nucleotidyltransferase; DNA polymerase; DNA replicase; DNA-dependent DNA polymerase; duplicase; Klenow fragment; sequenase; Taq DNA polymerase; Taq Pol I; Tca DNA polymerase
Class: Transferases > Transferring phosphorous-containing groups > Nucleotidyltransferases

Reactions measured:
- dGTP + DNA <-> Diphosphate + DNA
- dATP + DNA <-> Diphosphate + DNA
- dCTP + DNA <-> Diphosphate + DNA
- dTTP + DNA <-> Diphosphate + DNA
- Deoxynucleoside triphosphate + DNA <-> Diphosphate + DNA
- ATP + n DNA <-> Diphosphate + n+1 DNA
- CTP + n DNA <-> Diphosphate + n+1 DNA
- GTP + n DNA <-> Diphosphate + n+1 DNA
- UTP + n DNA <-> Diphosphate + n+1 DNA
- DNA + 2,4-Difluorotoluene deoxynucleoside triphosphate <-> Diphosphate + DNA
- DNA + 2',3'-Didehydro-3'-deoxythymidine-triphosphate <-> Diphosphate + DNA
- DNA + 2',3'-Dideoxy-3'-thiacytidine-triphosphate <-> Diphosphate + DNA
- DNA + 3'-Azido-3'-deoxythymidine-triphosphate <-> Diphosphate + DNA
- DNA + Carbocyclic 2',3'-didehydro-2',3'-dideoxyguanosine-triphosphate <-> Diphosphate + DNA
- DNA + ddCTP <-> Diphosphate + DNA
- dGDP + DNA <-> Phosphate + DNA
- dUTP + DNA <-> Diphosphate + DNA
- H2O + DNA <-> dTMP + DNA
- H2O + DNA <-> Deoxynucleoside 5'-phosphate + DNA
- dGTP + Single-stranded DNA <-> Diphosphate + Single-stranded DNA